RHEA:84983: alpha-D-Man-(1->3)-[alpha-D-Man-(1->6)]-beta-D-Man-(1->4)-beta-D-GlcNAc-(1->4)-D-GlcNAc + H2O = alpha-D-Man-(1->3)-[alpha-D-Man-(1->6)]-beta-D-Man-(1->4)-D-GlcNAc + N-acetyl-D-glucosamine

Left side:
- alpha-D-Man-(1->3)-[alpha-D-Man-(1->6)]-beta-D-Man-(1->4)-beta-D-GlcNAc-(1->4)-D-GlcNAc [α-D-Manp-(1→3)-[α-D-Manp-(1→6)]-β-D-Manp-(1→4)-β-D-GlcpNAc-(1→4)-D-GlcpNAc]: CHEBI:53458; formula C34H58N2O26, charge 0; SMILES CC(=O)N[C@H]1[C@H](O[C@H]2[C@H](O)[C@@H](NC(C)=O)C(O)O[C@@H]2CO)O[C@H](CO)[C@@H](O[C@@H]2O[C@H](CO[C@H]3O[C@H](CO)[C@@H](O)[C@H](O)[C@@H]3O)[C@@H](O)[C@H](O[C@H]3O[C@H](CO)[C@@H](O)[C@H](O)[C@@H]3O)[C@@H]2O)[C@@H]1O
- H2O [water]: CHEBI:15377; formula H2O, charge 0; SMILES O
Right side:
- alpha-D-Man-(1->3)-[alpha-D-Man-(1->6)]-beta-D-Man-(1->4)-D-GlcNAc [N-[(3R,4R,5S,6R)-5-[(2S,3S,4S,5R,6R)-3,5-Dihydroxy-4-[(2S,3S,4S,5S,6R)-3,4,5-trihydroxy-6-(hydroxymethyl)oxan-2-yl]oxy-6-[[(2S,3S,4S,5S,6R)-3,4,5-trihydroxy-6-(hydroxymethyl)oxan-2-yl]oxymethyl]oxan-2-yl]oxy-2,4-dihydroxy-6-(hydroxymethyl)oxan-3-yl]acetamide]: CHEBI:154381; formula C26H45NO21, charge 0; SMILES CC(=O)N[C@H]1C(O)O[C@H](CO)[C@@H](O[C@@H]2O[C@H](CO[C@H]3O[C@H](CO)[C@@H](O)[C@H](O)[C@@H]3O)[C@@H](O)[C@H](O[C@H]3O[C@H](CO)[C@@H](O)[C@H](O)[C@@H]3O)[C@@H]2O)[C@@H]1O
- N-acetyl-D-glucosamine: CHEBI:506227; formula C8H15NO6, charge 0; SMILES CC(=O)N[C@H]1C(O)O[C@H](CO)[C@@H](O)[C@@H]1O
Reaction SMILES (left to right): CC(=O)N[C@H]1[C@H](O[C@H]2[C@H](O)[C@@H](NC(C)=O)C(O)O[C@@H]2CO)O[C@H](CO)[C@@H](O[C@@H]2O[C@H](CO[C@H]3O[C@H](CO)[C@@H](O)[C@H](O)[C@@H]3O)[C@@H](O)[C@H](O[C@H]3O[C@H](CO)[C@@H](O)[C@H](O)[C@@H]3O)[C@@H]2O)[C@@H]1O.[H]O[H]>>CC(=O)N[C@H]1C(O)O[C@H](CO)[C@@H](O[C@@H]2O[C@H](CO[C@H]3O[C@H](CO)[C@@H](O)[C@H](O)[C@@H]3O)[C@@H](O)[C@H](O[C@H]3O[C@H](CO)[C@@H](O)[C@H](O)[C@@H]3O)[C@@H]2O)[C@@H]1O.CC(=O)N[C@H]1C(O)O[C@H](CO)[C@@H](O)[C@@H]1O
Status: approved, chemically balanced.

Enzymes curated in Swiss-Prot (4 proteins, 4 organisms):
- Homo sapiens (Human): CTBS, Di-N-acetylchitobiase (Q01459; physiological direction left-to-right; experimental; PMID:16115860)
- Mus musculus (Mouse): Ctbs, Di-N-acetylchitobiase (Q8R242; physiological direction left-to-right; experimental; PMID:22465033)
- Bos taurus (Bovine): CTBS, Di-N-acetylchitobiase (Q01458; physiological direction left-to-right; by similarity)
- Rattus norvegicus (Rat): Ctbs, Di-N-acetylchitobiase (Q01460; physiological direction left-to-right; by similarity)

Literature: PMID:16115860
